Operon: bglP to yxiE operon
Species: Bacillus subtilis 168
Database: SubtiWiki

Genes in order:
1. bglP (BSU_39270): beta-glucoside permease of the phosphotransferase system
2. bglH (BSU_39260): phospho-beta-glucosidase
3. yxiE (BSU_39250): unknown

Repressed by: ccpA
Anti-termination: licT
Sigma factor: sigA
